# yiaKLMNO-lyx-sgbHUE

Organism: Escherichia coli K-12 MG1655
Source: RegulonDB 14.5
Location: 3742733-3750781, forward strand
Promoter sequences: the transcription start is the capital letter

Genes in order:
1. yiaK (b3575): 2,3-diketo-L-gulonate reductase
2. yiaL (b3576): DUF386 domain-containing protein YiaL
3. yiaM (b3577): 2,3-diketo-L-gulonate:Na+ symporter - membrane subunit
4. yiaN (b3578): 2,3-diketo-L-gulonate:Na+ symporter - membrane subunit
5. yiaO (b3579): 2,3-diketo-L-gulonate:Na+ symporter - periplasmic binding protein
6. lyxK (b3580): L-xylulose kinase
7. sgbH (b3581): 3-keto-L-gulonate-6-phosphate decarboxylase SgbH
8. sgbU (b3582): putative L-xylulose 5-phosphate 3-epimerase
9. sgbE (b3583): L-ribulose-5-phosphate 4-epimerase SgbE

Transcription units:
- yiaK, yiaL, yiaM, yiaN, yiaO, lyxK, sgbH, sgbU, sgbE, from promoter yiaKp2 (sigma24), start -13 from yiaK, sequence tatatttgaaatcaagtttcgcatattgaaattttaagccaaaaaagcgatcaaaaaaacAaggaagcctgggatgaaagt. Confirmed evidence, PMID 10913096, 10913097, 11741871.
- yiaK, yiaL, yiaM, yiaN, yiaO, lyxK, sgbH, sgbU, sgbE, from promoter yiaKp1 (sigma70), start -59 from yiaK, sequence tcttttgaaattcatcaatcagattgccttgttaaaaagtgatcgatatatttgaaatcaAgtttcgcatattgaaatttt; activated by CRP-cyclic-AMP, IHF; repressed by PlaR. Confirmed evidence, PMID 10913096, 10913097, 11741871.
